# Faah, fatty acid amide hydrolase (Mus musculus)

Lipid-related gene in the LIPID MAPS Proteome Database (LMP002980). Gene ID 14073. UniProt O08914.

Synonyms: AW412498
Alternate names: fatty-acid amide hydrolase 1; amide hydrolase; oleamide hydrolase 1; anandamide amidohydrolase 1; fatty acid amide hydrolase protein
Map Location: 4 D1 4 53.08 cM
EC Number: 3.5.1.99
Catalytic Activity: Anandamide + H(2)O = arachidonic acid + ethanolamine.
Catalytic Activity: Oleamide + H(2)O = oleic acid + NH(3).
Function: Degrades bioactive fatty acid amides like oleamide, the endogenous cannabinoid, anandamide and myristic amide to their corresponding acids, thereby serving to terminate the signaling functions of these molecules. Hydrolyzes polyunsaturated substrate anandamide preferentially as compared to monounsaturated substrates (By similarity). {ECO:0000250}.
Similarity: Belongs to the amidase family. {ECO:0000305}.
Subcellular Location: Endoplasmic reticulum membrane; Single-pass membrane protein. Golgi apparatus membrane; Single-pass membrane protein. Note=Seems to be associated with the endoplasmic reticulum and/or Golgi apparatus.
Subunit: Homodimer. {ECO:0000250}.
KEGG pathways: Retrograde endocannabinoid signaling
BioCyc pathways: anandamide degradation
GO function: acylglycerol lipase activity (IMP); carbon-nitrogen ligase activity, with glutamine as amido-N-donor (IEA); fatty acid amide hydrolase activity (ISS)
GO process: fatty acid catabolic process (ISS)
GO component: endoplasmic reticulum (IEA); Golgi apparatus (IEA); integral component of membrane (IEA); organelle membrane (ISS)
Domains: Amidase; Amidase signature domain; Amidase, conserved site; Amidase, fungi type